Reaction: H2O + Penicillin G <-> 2-Phenyl acetate + 6-Aminopenicillanate (SABIO-RK)
MetaNetX Reaction: MNXR145936

Escherichia coli: penicillin amidase (EC 3.5.1.11).
  - H2O + Penicillin G => 2-Phenyl acetate + 6-Aminopenicillanate; rate law Michaelis-Menten; pH 7.5, 25 °C; kcat 48 s^-1, Km(Penicillin G) 4.6e-06 M, kcat/Km(Penicillin G) 1e+07 M^-1 s^-1
Escherichia coli: penicillin amidase (EC 3.5.1.11), pac (P06875). Source: Characterization of the beta-lactam binding site of penicillin acylase of Escherichia coli by structural and site-directed mutagenesis studies (PMID 11239085).
  - Penicillin G + H2O => 2-Phenyl acetate + 6-Aminopenicillanate; recombinant; pH 7, 30 °C; Km(Penicillin G) 7e-06 M, kcat 42 s^-1, kcat/Km(Penicillin G) 6e+06 M^-1 s^-1
  - Penicillin G + H2O => 2-Phenyl acetate + 6-Aminopenicillanate
  - H2O + Penicillin G => 6-Aminopenicillanate + 2-Phenyl acetate
  - H2O + Penicillin G => 2-Phenyl acetate + 6-Aminopenicillanate; rate law Competitive product inhibition; recombinant; pH 7, 30 °C; Ki(6-Aminopenicillanate) 0.032 M
  - H2O + Penicillin G => 2-Phenyl acetate + 6-Aminopenicillanate
  - Penicillin G + H2O => 6-Aminopenicillanate + 2-Phenyl acetate
Kluyvera citrophila: penicillin amidase (EC 3.5.1.11), pac (P07941). Source: Evidence for the involvement of arginyl residue at the active site of penicillin G acylase from Kluyvera citrophila (PMID 15604805).
  - Penicillin G + H2O => 2-Phenyl acetate + 6-Aminopenicillanate; pH 7.5, 40 °C; concentration(Penicillin G) 0.001 M, kcat 63 s^-1, Km(Penicillin G) 1.6e-05 M
  - Penicillin G + H2O => 2-Phenyl acetate + 6-Aminopenicillanate; pH 7.5, 40 °C; Km(Penicillin G) 6.5e-05 M, kcat 21 s^-1, concentration(Penicillin G) 0.001 M
  - H2O + Penicillin G => 6-Aminopenicillanate + 2-Phenyl acetate; pH 7.5, 40 °C; concentration(Penicillin G) 0.001 M, Km(Penicillin G) 6.1e-05 M, kcat 27 s^-1